RHEA:37387: 1-(9Z-octadecenoyl)-sn-glycero-3-phosphocholine + (9Z)-octadecenoyl-CoA = 1,2-di-(9Z-octadecenoyl)-sn-glycero-3-phosphocholine + CoA

Left side:
- 1-(9Z-octadecenoyl)-sn-glycero-3-phosphocholine [1-O-oleoyl-sn-glycero-3-phosphocholine]: CHEBI:28610; formula C26H52NO7P, charge 0; SMILES CCCCCCCC/C=C\CCCCCCCC(=O)OC[C@@H](O)COP(=O)([O-])OCC[N+](C)(C)C
- (9Z)-octadecenoyl-CoA [oleoyl-CoA(4−)]: CHEBI:57387; formula C39H64N7O17P3S, charge -4; SMILES CCCCCCCC/C=C\CCCCCCCC(=O)SCCNC(=O)CCNC(=O)[C@H](O)C(C)(C)COP(=O)([O-])OP(=O)([O-])OC[C@H]1O[C@@H](n2cnc3c(N)ncnc32)[C@H](O)[C@@H]1OP(=O)([O-])[O-]
Right side:
- 1,2-di-(9Z-octadecenoyl)-sn-glycero-3-phosphocholine [1,2-dioleoyl-sn-glycero-3-phosphocholine]: CHEBI:74669; formula C44H84NO8P, charge 0; SMILES CCCCCCCC/C=C\CCCCCCCC(=O)OC[C@H](COP(=O)([O-])OCC[N+](C)(C)C)OC(=O)CCCCCCC/C=C\CCCCCCCC
- CoA [coenzyme A(4−)]: CHEBI:57287; formula C21H32N7O16P3S, charge -4; SMILES CC(C)(COP(=O)([O-])OP(=O)([O-])OC[C@H]1O[C@@H](n2cnc3c(N)ncnc32)[C@H](O)[C@@H]1OP(=O)([O-])[O-])[C@@H](O)C(=O)NCCC(=O)NCCS
Reaction SMILES (left to right): CCCCCCCC/C=C\CCCCCCCC(=O)OC[C@@H](O)COP(=O)([O-])OCC[N+](C)(C)C.CCCCCCCC/C=C\CCCCCCCC(=O)SCCNC(=O)CCNC(=O)[C@H](O)C(C)(C)COP(=O)([O-])OP(=O)([O-])OC[C@H]1O[C@@H](N2C=NC3=C2N=CN=C3N)[C@H](O)[C@@H]1OP(=O)([O-])[O-]>>CCCCCCCC/C=C\CCCCCCCC(=O)OC[C@H](COP(=O)([O-])OCC[N+](C)(C)C)OC(=O)CCCCCCC/C=C\CCCCCCCC.CC(C)(COP(=O)([O-])OP(=O)([O-])OC[C@H]1O[C@@H](N2C=NC3=C2N=CN=C3N)[C@H](O)[C@@H]1OP(=O)([O-])[O-])[C@@H](O)C(=O)NCCC(=O)NCCS
Status: approved, chemically balanced.
Gene Ontology function: GO:0047184 1-acylglycerophosphocholine O-acyltransferase activity
Specific form of: a 1-acyl-sn-glycero-3-phosphocholine + (9Z)-octadecenoyl-CoA = a 1-acyl-2-(9Z)-octadecenoyl-sn-glycero-3-phosphocholine + CoA (RHEA:33359)

Enzymes curated in Swiss-Prot (10 proteins, 5 organisms):
- Arabidopsis thaliana (Mouse-ear cress): LPCAT1, Lysophospholipid acyltransferase 1 (F4IDU4; physiological direction left-to-right; experimental; PMID:24189065); LPCAT2, Lysophospholipid acyltransferase 2 (Q9CAN8; physiological direction left-to-right; experimental; PMID:24189065)
- Homo sapiens (Human): LPCAT4, Lysophospholipid acyltransferase LPCAT4 (Q643R3; physiological direction left-to-right; experimental; PMID:41740885); LPCAT3, Lysophospholipid acyltransferase 5 (Q6P1A2; physiological direction left-to-right; experimental; PMID:18772128); AGPAT5, 1-acyl-sn-glycerol-3-phosphate acyltransferase epsilon (Q9NUQ2; physiological direction left-to-right; experimental; PMID:21173190)
- Mus musculus (Mouse): Lpcat4, Lysophospholipid acyltransferase LPCAT4 (Q6NVG1; physiological direction left-to-right; experimental; PMID:41740885); Lpcat3, Lysophospholipid acyltransferase 5 (Q91V01; physiological direction left-to-right; by similarity); Agpat5, 1-acyl-sn-glycerol-3-phosphate acyltransferase epsilon (Q9D1E8; physiological direction left-to-right; by similarity)
- Bos taurus (Bovine): LPCAT3, Lysophospholipid acyltransferase 5 (Q3SZL3; physiological direction left-to-right; by similarity)
- Rattus norvegicus (Rat): Lpcat3, Lysophospholipid acyltransferase 5 (Q5FVN0; physiological direction left-to-right; by similarity)

Literature: PMID:21173190, PMID:18772128, PMID:24189065
